HOOK3: innate immunity interactions
Curated in InnateDB. Organism: Homo sapiens.

ZC4H2 interacts with HOOK3 (physical association). anti tag coimmunoprecipitation, epithelial cell, embryonic kidney cell line, PMID 26186194